EC 2.1.2.1: glycine hydroxymethyltransferase (BRENDA) (part 1 of 11)
Reaction: 5,10-methylenetetrahydrofolate + glycine + H2O = tetrahydrofolate + L-serine
Class: Transferases > Transferring one-carbon groups > Hydroxymethyl-, formyl- and related transferases
Synonyms: AtSHMT3, bsSHMT, bstSHMT, EC 4.1.2.6, eSHMT, GlyA, GlyA protein, glycine hydroxymethyltransferrase, hSHMT, L-serine hydroxymethyltransferase, mitochondrial serine hydroxymethyltransferase, MJ1597, PvSHMT, serine hydroxymethyl transferase, serine hydroxymethylase hydroxymethyltransferase, serine, serine hydroxymethyltransferase, serine hydroxymethyltransferase 1, serine hydroxymethyltransferase 2, serine hydroxymethyltransferase 2alpha, serine transhydroxymethylase, serine:H4F hydroxymethyltransferase, serine:tetrahydrofolate hydroxymethyltransferase, SHM1, SHM2, SHMT, SHMT-1, SHMT-L, SHMT-S, SHMT1, SHMT2, SHMT2alpha, zcSHMT, zebrafish cytosolic serine hydroxymethyltransferase, zebrafish mitochondiral serine hydroxymethyltransferase, zmSHMT
BRENDA pathways: glycine metabolism; purine metabolism; threonine metabolism
KEGG pathways: Biosynthesis of secondary metabolites; Cyanoamino acid metabolism; Glycine, serine and threonine metabolism; Glyoxylate and dicarboxylate metabolism; Methane metabolism; Microbial metabolism in diverse environments; One carbon pool by folate
MetaCyc pathways: L-threonine degradation IV; dTMP de novo biosynthesis (mitochondrial); folate polyglutamylation; folate transformations I; folate transformations II (plants); folate transformations III (E. coli); formaldehyde assimilation I (serine pathway); glycine betaine degradation I; glycine betaine degradation II (mammalian); glycine betaine degradation III; glycine biosynthesis I; glycine biosynthesis IV; photorespiration I; photorespiration II; photorespiration III; purine nucleobases degradation II (anaerobic)

Protein in Homo sapiens: studied in [Kruschwitz 1995, Appaji Rao 2000, Ogawa 2000, Chave 1997, Liu 2000, Lewis 2005, Agrawal 2003, Fu 2005, Perry 2005, Choi 2008, Siglioccolo 2010, Fox 2009a, Fox 2009b, Anderson 2012, Yin 2015, Amornwatcharapong 2017, Paiardini 2015]; SHMT1 (P34896) [Franca 2006, Pinthong 2014, Giardina 2018]; SHMT2 (P34897) [di Salvo 2013, Kim 2015, Scaletti 2019]; SHMT1 (P34896), SHMT2 (P34897) [Tramonti 2018, Paiardini 2016, Giardina 2015]
Reaction and mechanism in Homo sapiens: 5,10-methylenetetrahydrofolate + glycine + H2O = tetrahydrofolate + L-serine (mechanism) [Ogawa 2000, Liu 2000]; 5,10-methylenetetrahydrofolate + glycine + H2O = tetrahydrofolate + L-serine (enzyme exhibits threonine aldolase activity (EC 4.1.2.5), but the two enzymes are distinct) [Ogawa 2000]
Natural substrates and products in Homo sapiens: L-serine + tetrahydrofolate -> glycine + 5,10-methylenetetrahydrofolate + H2O (enzyme plays a pivotal role in channelling metabolites between amino acid and nucleotide metabolism) [Appaji Rao 2000]; L-serine + tetrahydrofolate -> glycine + 5,10-methylenetetrahydrofolate + H2O (major pathway for production of C1-units of 5,10-methylenetetrahydrofolate) [Ogawa 2000, Liu 2000]; L-serine + tetrahydrofolate -> glycine + 5,10-methylenetetrahydrofolate + H2O (main glycine source for purine biosynthetic pathway in ureide biogenesis) [Chave 1997]; low activity in placenta suggests that placental conversion of serine to glycine is not a major source of fetal glycine [Lewis 2005]; the enzyme plays an indispensable role in nucleic acid biosynthesis [Agrawal 2003]; L-serine + tetrahydrofolate -> glycine + 5,10-methylenetetrahydrofolate + H2O [Choi 2008, Fox 2009a]; (6S)-tetrahydrofolate + L-serine <=> 5,10-methylenetetrahydrofolate + glycine + H2O [Pinthong 2014]; 5,10-methylenetetrahydrofolate + glycine + H2O <=> tetrahydrofolate + L-serine [Pinthong 2014, Amornwatcharapong 2017, Tramonti 2018, Paiardini 2016, Paiardini 2015, Giardina 2015, Giardina 2018, Scaletti 2019]; tetrahydrofolate + L-serine <=> 5,10-methylenetetrahydrofolate + glycine + H2O [Amornwatcharapong 2017, Tramonti 2018, Paiardini 2016, Paiardini 2015, Giardina 2015, Giardina 2018, Scaletti 2019]
Substrates and products in Homo sapiens: L-serine + tetrahydrofolate <=> glycine + 5,10-methylenetetrahydrofolate + H2O [Kruschwitz 1995, Appaji Rao 2000, Liu 2000]; alpha-methylserine + tetrahydrofolate -> D-alanine + 5,10-methylenetetrahydrofolate [Appaji Rao 2000, Ogawa 2000]; L-serine + tetrahydrofolate -> glycine + 5,10-methylenetetrahydrofolate + H2O [Ogawa 2000, Chave 1997, Fu 2005, Fox 2009b]; review and comparison of enzyme activity, threonine aldolase and allothreonine aldolase activity from various sources [Ogawa 2000]; L-Ser + tetrahydrofolate <=> Gly + 5,10-methylenetetrahydrofolate [Agrawal 2003]; 5,10-methenyl-tetrahydropteroyl pentaglutamate + glycine + H2O -> 5-formyl-tetrahydropteroyl pentaglutamate + L-serine [Fu 2005]; human serine hydroxymethyltransferase 2 binds specifically to heterogeneous nuclear ribonucleoprotein D [Choi 2008]; (6S)-tetrahydrofolate + D-serine <=> 5,10-methylenetetrahydrofolate + glycine + H2O (poor activity) [Pinthong 2014]
Cofactors in Homo sapiens: tetrahydrofolate (requirement with L-serine or L-2-methylserine as substrate) [Kruschwitz 1995]; pyridoxal 5'-phosphate (one mol/subunit bound to the epsilon-amino group of lysine) [Appaji Rao 2000, Chave 1997]; pyridoxal 5'-phosphate (important role in maintaining the structural integrity of the enzyme by preventing the dissociation of the enzyme into subunits, in addition to its function in catalysis) [Appaji Rao 2000]; pyridoxal 5'-phosphate [Ogawa 2000, Agrawal 2003, Choi 2008, Amornwatcharapong 2017, Tramonti 2018, Paiardini 2016, Paiardini 2015, Giardina 2015, Giardina 2018, Scaletti 2019]; tetrahydrofolate [Chave 1997, Pinthong 2014]; 5,10-methylenetetrahydrofolate [Pinthong 2014]; pyridoxal 5'-phosphate (dependent on. The binding environment of PLP in human and Plasmodium enzymes is significantly different) [Pinthong 2014]
Metals and ions in Homo sapiens: Zinc (within a mimosine-responsive transcriptional element localized within the first 50 base pairs of the human SHMT1 promoter, 50-base-pair sequence contains a consensus zinc-sensing metal regulatory element at position -44 to -38) [Perry 2005]
Activators (+) in Homo sapiens: pyridoxal 5'-phosphate [Fu 2005]; recombinant dominant negative SHMT1, DN2-SHMT1, localizes with lamin B1 and enhances SHMT1 activity for de novo thymidylate biosynthesis [Anderson 2012]
Inhibitors (-) in Homo sapiens: 4-chloro-L-threonine [Appaji Rao 2000, Ogawa 2000]; beta-trifluoroallothreonine [Appaji Rao 2000]; beta-trifluorothreonine [Appaji Rao 2000]; substituted hydroxylamine derivates [Appaji Rao 2000]; sulfonyl fluoride triazine derivates [Appaji Rao 2000]; Thiosemicarbazide [Appaji Rao 2000, Pinthong 2014]; L-mimosine (inhibits SHMT1 transcription by chelating zinc, eliminates the metal regulatory element- and Sp1-binding activity in nuclear extracts from MCF-7 cells, but not in nuclear extracts from the mimosine-resistant cell line, MCF-7/2a) [Perry 2005]; prototypes with negative total charge have greater affinity for Plasmodium falciparum SHMT than for human SHMT [Franca 2006]; tetrahydrofolate (strong substrate inhibition) [Pinthong 2014]; tetrahydrofolate (strong and pH-dependent substrate inhibition due to the formation of the enzyme-glycine:tetrahydrofolate dead-end complex (at low pH values)) [Amornwatcharapong 2017]; L-serine [Tramonti 2018]; tetrahydrofolate (isoform SHMT2 maintains a pronounced tetrahydrofolate substrate inhibition even at the alkaline pH characteristic of the mitochondrial matrix) [Tramonti 2018]; 3-Bromopyruvate (isoform SHMT1 is completely inhibited by 3-bromopyruvate; isoform SHMT2 retains a significant fraction of activity with 3-bromopyruvate) [Paiardini 2016]; lometrexol (competitive inhibition) [Paiardini 2015]; methotrexate [Paiardini 2015]; nolatrexed (poor inhibition) [Paiardini 2015]; pemetrexed (i.e. (S)-2-[4-[2-(4-amino-2-oxo-3,5,7-triazabicyclo[4.3.0]nona-3,8,10-trien-9-yl) ethyl] benzoyl]aminopentanedioic acid, brand name Alimta, low micromolar inhibitor) [Paiardini 2015]; raltitrexed [Paiardini 2015]; lometrexol (49.7% residual activity at 0.1 mM) [Scaletti 2019]; methotrexate (87.4% residual activity at 0.1 mM) [Scaletti 2019]; pemetrexed (79.2% residual activity at 0.1 mM) [Scaletti 2019]; raltitrexed (94% residual activity at 0.1 mM) [Scaletti 2019]
Ki in Homo sapiens: 0.14 mM for tetrahydrofolate (at pH 6.6, temperature not specified in the publication) [Amornwatcharapong 2017]; 0.16 mM for tetrahydrofolate (at pH 7.1, temperature not specified in the publication) [Amornwatcharapong 2017]; 0.27 mM for tetrahydrofolate (at pH 7.5, temperature not specified in the publication) [Amornwatcharapong 2017]; 0.258 mM for tetrahydrofolate (isoform SHMT1, at pH 7.2 and 30°C) [Tramonti 2018]; 0.368 mM for L-serine (isoform SHMT1, at pH 7.2 and 30°C) [Tramonti 2018]; 0.602 mM for L-serine (isoform SHMT2, at pH 7.8 and 30°C) [Tramonti 2018]; 0.023 mM for lometrexol (at pH 7.2 and 30°C) [Paiardini 2015]; 0.122 mM for raltitrexed (at pH 7.2 and 30°C) [Paiardini 2015]; 0.201 mM for methotrexate (at pH 7.2 and 30°C) [Paiardini 2015]; 1 mM for nolatrexed (Ki above 1 mM, at pH 7.2 and 30°C) [Paiardini 2015]
KM in Homo sapiens: 0.04-0.046 mM for tetrahydrofolate (recombinant enzyme) [Kruschwitz 1995]; 0.15-0.9 mM for L-serine (recombinant enzyme) [Kruschwitz 1995]; 0.0037 mM for tetrahydrofolate (mutant L474F) [Fu 2005]; 0.0041 mM for tetrahydrofolate (wild-type) [Fu 2005]; 0.01 mM for tetrahydrofolate (mutant S394N) [Fu 2005]; steady-state kinetics, overview [Pinthong 2014]; 0.0052 mM for (6S)-tetrahydrofolate (pH 7.0, 25°C, recombinant enzyme, with L-serine in HEPES buffer) [Pinthong 2014]; 0.007 mM for (6S)-tetrahydrofolate (pH 7.0, 25°C, recombinant enzyme, with L-serine in phosphate buffer) [Pinthong 2014]; 0.021 mM for (6S)-tetrahydrofolate (pH 7.0, 25°C, recombinant enzyme, with D-serine) [Pinthong 2014]; 0.17 mM for L-serine (pH 7.0, 25°C, recombinant enzyme, in phosphate buffer) [Pinthong 2014]; 0.18 mM for L-serine (pH 7.0, 25°C, recombinant enzyme, in HEPES buffer) [Pinthong 2014]; 55 mM for D-serine (pH 7.0, 25°C, recombinant enzyme) [Pinthong 2014]; 0.005 mM for tetrahydrofolate (at pH 6.6, temperature not specified in the publication) [Amornwatcharapong 2017]; 0.011 mM for tetrahydrofolate (at pH 7.1, temperature not specified in the publication) [Amornwatcharapong 2017]; 0.018 mM for tetrahydrofolate (at pH 7.5, temperature not specified in the publication) [Amornwatcharapong 2017]; 0.049 mM for tetrahydrofolate (at pH 7.9, temperature not specified in the publication) [Amornwatcharapong 2017]; 0.094 mM for tetrahydrofolate (at pH 8.3, temperature not specified in the publication) [Amornwatcharapong 2017]; 0.16 mM for L-serine (at pH 8.3, temperature not specified in the publication) [Amornwatcharapong 2017]; 0.18 mM for L-serine (at pH 7.9, temperature not specified in the publication) [Amornwatcharapong 2017]; 0.22 mM for L-serine (at pH 7.5, temperature not specified in the publication) [Amornwatcharapong 2017]; 0.28 mM for L-serine (at pH 7.1, temperature not specified in the publication) [Amornwatcharapong 2017]; 0.42 mM for L-serine (at pH 6.6, temperature not specified in the publication) [Amornwatcharapong 2017]; 0.032 mM for tetrahydrofolate (isoform SHMT2, at pH 7.8 and 30°C) [Tramonti 2018]; 0.033 mM for tetrahydrofolate (isoform SHMT1, at pH 7.2 and 30°C) [Tramonti 2018]; 0.223 mM for tetrahydrofolate (isoform SHMT2, at pH 7.2 and 30°C) [Tramonti 2018]; 0.291 mM for 5,10-methylenetetrahydrofolate (isoform SHMT1, at pH 8.8 and 30°C) [Tramonti 2018]; 0.45 mM for L-serine (isoform SHMT2, at pH 7.8 and 30°C) [Tramonti 2018]; 0.556 mM for glycine (isoform SHMT1, at pH 8.8 and 30°C) [Tramonti 2018]
KM in Homo sapiens: 0.66 mM for glycine (isoform SHMT2, at pH 8.8 and 30°C) [Tramonti 2018]; 0.98 mM for 5,10-methylenetetrahydrofolate (isoform SHMT2, at pH 8.8 and 30°C) [Tramonti 2018]; 2.2 mM for L-serine (isoform SHMT2, at pH 7.2 and 30°C) [Tramonti 2018]; 4.8 mM for L-serine (isoform SHMT1, at pH 7.2 and 30°C) [Tramonti 2018]; 0.02 mM for tetrahydrofolate (apparent value, isoform SHMT1, at pH 7.2 and 20°C) [Giardina 2015]; 0.023 mM for tetrahydrofolate (apparent value, isoform SHMT2, at pH 7.2 and 20°C) [Giardina 2015]; 0.1 mM for L-serine (apparent value, isoform SHMT1, at pH 7.2 and 20°C) [Giardina 2015]; 0.278 mM for L-serine (apparent value, isoform SHMT2, at pH 7.2 and 20°C) [Giardina 2015]; 0.1 mM for L-serine (wild type enzyme SHMT1, at pH 7.2 and 20°C) [Giardina 2018]; 0.314 mM for L-serine (mutant H135N/R137A/E168N, at pH 7.2 and 20°C) [Giardina 2018]; 0.57 mM for L-serine (mutant H135N/R137A, at pH 7.2 and 20°C) [Giardina 2018]
kcat in Homo sapiens: 9.58 s-1 for L-serine [Kruschwitz 1995]; 0.02 s-1 for tetrahydrofolate (mutant S394N, in the presence of pyridoxal phosphate) [Fu 2005]; 0.02167 s-1 for tetrahydrofolate (mutant L474F, in the presence of pyridoxal phosphate) [Fu 2005]; 0.04 s-1 for tetrahydrofolate (wild-type, in the presence of pyridoxal phosphate) [Fu 2005]; 2-8 s-1 for L-serine (pH 7.0, 25°C, recombinant enzyme, in HEPES buffer) [Pinthong 2014]; 15 s-1 for L-serine (pH 7.0, 25°C, recombinant enzyme, in phosphate buffer) [Pinthong 2014]; 19.6 s-1 for L-serine (at pH 8.3, temperature not specified in the publication) [Amornwatcharapong 2017]; 19.6 s-1 for tetrahydrofolate (at pH 8.3, temperature not specified in the publication) [Amornwatcharapong 2017]; 19.8 s-1 for L-serine (at pH 7.5, temperature not specified in the publication) [Amornwatcharapong 2017]; 19.8 s-1 for tetrahydrofolate (at pH 7.5, temperature not specified in the publication) [Amornwatcharapong 2017]; 19.8 s-1 for L-serine (at pH 7.9, temperature not specified in the publication) [Amornwatcharapong 2017]; 19.8 s-1 for tetrahydrofolate (at pH 7.9, temperature not specified in the publication) [Amornwatcharapong 2017]; 21 s-1 for L-serine (at pH 7.1, temperature not specified in the publication) [Amornwatcharapong 2017]; 21 s-1 for tetrahydrofolate (at pH 7.1, temperature not specified in the publication) [Amornwatcharapong 2017]; 30 s-1 for L-serine (at pH 6.6, temperature not specified in the publication) [Amornwatcharapong 2017]; 30 s-1 for tetrahydrofolate (at pH 6.6, temperature not specified in the publication) [Amornwatcharapong 2017]; 0.188 s-1 for glycine (isoform SHMT1, at pH 8.8 and 30°C) [Tramonti 2018]; 6.23 s-1 for tetrahydrofolate (isoform SHMT1, at pH 7.2 and 30°C) [Tramonti 2018]; 13.55 s-1 for tetrahydrofolate (isoform SHMT2, at pH 7.8 and 30°C) [Tramonti 2018]; 14.17 s-1 for tetrahydrofolate (isoform SHMT2, at pH 7.2 and 30°C) [Tramonti 2018]; 9.58 s-1 for tetrahydrofolate (isoform SHMT1, at pH 7.2 and 20°C) [Giardina 2015]; 9.58 s-1 for tetrahydrofolate (isoform SHMT2, at pH 7.2 and 20°C) [Giardina 2015]; 13.13 s-1 for L-serine (isoform SHMT1, at pH 7.2 and 20°C) [Giardina 2015]; 13.13 s-1 for L-serine (isoform SHMT2, at pH 7.2 and 20°C) [Giardina 2015]
kcat/KM in Homo sapiens: 0.172 mM-1 s-1 for D-serine (pH 7.0, 25°C, recombinant enzyme) [Pinthong 2014]; 88 mM-1 s-1 for L-serine (pH 7.0, 25°C, recombinant enzyme, in phosphate buffer) [Pinthong 2014]; 155.5 mM-1 s-1 for L-serine (pH 7.0, 25°C, recombinant enzyme, in HEPES buffer) [Pinthong 2014]; 71 mM-1 s-1 for L-serine (at pH 6.6, temperature not specified in the publication) [Amornwatcharapong 2017]; 75 mM-1 s-1 for L-serine (at pH 7.1, temperature not specified in the publication) [Amornwatcharapong 2017]; 90 mM-1 s-1 for L-serine (at pH 7.5, temperature not specified in the publication) [Amornwatcharapong 2017]; 110 mM-1 s-1 for L-serine (at pH 7.9, temperature not specified in the publication) [Amornwatcharapong 2017]; 123 mM-1 s-1 for L-serine (at pH 8.3, temperature not specified in the publication) [Amornwatcharapong 2017]; 209 mM-1 s-1 for tetrahydrofolate (at pH 8.3, temperature not specified in the publication) [Amornwatcharapong 2017]; 404 mM-1 s-1 for tetrahydrofolate (at pH 7.9, temperature not specified in the publication) [Amornwatcharapong 2017]; 1100 mM-1 s-1 for tetrahydrofolate (at pH 7.5, temperature not specified in the publication) [Amornwatcharapong 2017]; 1909 mM-1 s-1 for tetrahydrofolate (at pH 7.1, temperature not specified in the publication) [Amornwatcharapong 2017]; 6000 mM-1 s-1 for tetrahydrofolate (at pH 6.6, temperature not specified in the publication) [Amornwatcharapong 2017]; 0.33 mM-1 s-1 for glycine (isoform SHMT1, at pH 8.8 and 30°C) [Tramonti 2018]; 0.52 mM-1 s-1 for 5,10-methylenetetrahydrofolate (isoform SHMT2, at pH 8.8 and 30°C) [Tramonti 2018]; 0.65 mM-1 s-1 for 5,10-methylenetetrahydrofolate (isoform SHMT1, at pH 8.8 and 30°C) [Tramonti 2018]; 0.77 mM-1 s-1 for glycine (isoform SHMT2, at pH 8.8 and 30°C) [Tramonti 2018]; 1.33 mM-1 s-1 for L-serine (isoform SHMT1, at pH 7.2 and 30°C) [Tramonti 2018]; 6.5 mM-1 s-1 for L-serine (isoform SHMT2, at pH 7.2 and 30°C) [Tramonti 2018]; 30.17 mM-1 s-1 for L-serine (isoform SHMT2, at pH 7.8 and 30°C) [Tramonti 2018]; 63.5 mM-1 s-1 for tetrahydrofolate (isoform SHMT2, at pH 7.2 and 30°C) [Tramonti 2018]; 188.83 mM-1 s-1 for tetrahydrofolate (isoform SHMT1, at pH 7.2 and 30°C) [Tramonti 2018]; 423.33 mM-1 s-1 for tetrahydrofolate (isoform SHMT2, at pH 7.8 and 30°C) [Tramonti 2018]
Specific activity in Homo sapiens: 10 µmol/min/mg (recombinant enzyme) [Kruschwitz 1995]; review [Ogawa 2000]
Function in Homo sapiens: metabolism (SHMT1 is a rate-limiting enzyme in de novo thymidylate biosynthesis) [Fox 2009a]; physiological function (the UV-induced increase in SHMT1 translation is accompanied by an increase in the small ubiquitin-like modifier-dependent nuclear localization of the de novo thymidylate biosynthesis pathway and a decrease in DNA strand breaks, suggesting that SHMT1 plays a role in DNA repair) [Fox 2009b]; metabolism (the de novo thymidylate biosynthetic pathway forms a multienzyme complex, containing enzymes serine hydroxymethyltransferase 1 and 2alpha, thymidylate synthase, and dihydrofolate reductase, the complex is associated with the nuclear lamina, overview. The de novo thymidylate biosynthetic pathway in mammalian cells translocates to the nucleus for DNA replication and repair. SHMT1 or SHMT2alpha are required for co-localization of dihydrofolate reductase, SHMT, and thymidylate synthase to the nuclear lamina, indicating that SHMT serves as scaffold protein that is essential for complex formation, SHMT1 scaffold function can determine de novo thymidylate synthesis capacity, SHMT1 interaction with TYMS and DHFR is DNA-dependent, but the formation of thymidylate biosynthesis complex is nucleotide-independent. Folate-mediated one-carbon metabolism in the cytoplasm and nucleus, overview) [Anderson 2012]; physiological function (functional redundancy of SHMT2alpha and SHMT1 in nuclear de novo thymidylate synthesis. The de novo thymidylate biosynthetic pathway forms a multienzyme complex, containing enzymes serine hydroxymethyltransferase 1 and 2alpha, thymidylate synthase, and dihydrofolate reductase, the complex is associated with the nuclear lamina, overview. The de novo thymidylate biosynthetic pathway in mammalian cells translocates to the nucleus for DNA replication and repair. SHMT1 or SHMT2alpha are required for co-localization of dihydrofolate reductase, SHMT, and thymidylate synthase to the nuclear lamina, indicating that SHMT serves as scaffold protein that is essential for complex formation. SHMT expression is rate-limiting for de novo thymidylate synthesis) [Anderson 2012]; evolution (the enzyme belongs to the alpha class of PLP-dependent enzymes. The ligand binding environment of enzymes SHMT from human and Plasmodium are different, overview) [Pinthong 2014]; malfunction (overexpression of mitochondrial serine hydroxymethyltransferase assures an adequate supply of glycine to rapidly proliferating cancer cells, silencing of mitochondrial serine hydroxymethyltransferase halts cancer cell proliferation and supplementation with sarcosine (a glycine-related metabolite) or formate (a source of one carbon units) fails to rescue cell proliferation) [di Salvo 2013]
Function in Homo sapiens: physiological function (mitochondrial serine hydroxymethyltransferase seems to be fundamental to sustain cancer metabolism since production of glycine fuels heme biosynthesis and therefore oxidative phosphorylation. Respiration of cancer cells may then ultimately rely on endogenous glycine synthesis by mitochondrial serine hydroxymethyltransferase. The link between mitochondrial serine hydroxymethyltransferase activity and heme biosynthesis represents an important aspect of cancer cell metabolism. Glycine itself, rather than one-carbon units deriving from the SHMT2 reaction, is specifically critical in cancer cells) [di Salvo 2013]; malfunction (suppression of SHMT2 decreases both net serine consumption and glycine production in LN229 cells and completely prevents glycine cleavage activity in isolated mitochondria. The preemptive knockdown of SHMT2 protects BT145, LN229, and U251 cells against the detrimental effects of GLDC knockdown) [Kim 2015]; metabolism (key role for serine and glycine metabolism in the survival of brain cancer cells within the ischemic zones of gliomas. Glycine decarboxylase inhibition impairs cells with high SHMT2 levels as the excess glycine not metabolized by glycine decarboxylase can be converted to the toxic molecules aminoacetone and methylglyoxal. SHMT2 activity limits that of pyruvate kinase (PKM2) and reduces oxygen consumption, eliciting a metabolic state that confers a profound survival advantage to cells in poorly vascularized tumor regions) [Kim 2015]; physiological function (SHMT2 is required for cancer cells to adapt to the tumor environment, but also renders these cells sensitive to glycine cleavage system inhibition. The enzyme has a key role in cells in environments with limited oxygen or nutrient levels) [Kim 2015]; metabolism (the mitochondrial isoform SHMT2 is a crucial factor in the serine/glycine metabolism in several cancer cell types. Correlation of expression level of SHMT2 and other clinicopathological parameters in clinical breast cancer, overview) [Yin 2015]; physiological function (the enzyme dynamically changes the fluxes of one-carbon metabolism by reversibly converting L-serine and tetrahydrofolate into 5,10-methylene-tetrahydrofolate and glycine. The cytosolic isoforms can also translocate to the nucleus to sustain de novo thymidylate synthesis and support cell proliferation) [Giardina 2018]
Expression in Homo sapiens: up-regulated (heterogeneous nuclear ribonucleoprotein H2 stimulates SHMT1 internal ribosome entry site activity by binding to the 5-untranslated region of the transcript and interacting with CUG-binding protein 1, CUG-binding protein 1 stimulates the internal ribosome entry site-mediated translation of SHMT1) [Fox 2009a]; up-regulated (a non-lethal dose of UV-C radiation (10 mJ/cm2 UV (254 nm)) increases SHMT1 internal ribosome entry site activity and protein levels) [Fox 2009b]
Localisation in Homo sapiens: cytoplasm [Kruschwitz 1995, Appaji Rao 2000, Chave 1997, Liu 2000, Perry 2005, Fox 2009b]; mitochondrion [Appaji Rao 2000, Choi 2008, Kim 2015, Scaletti 2019]; cytosol [Agrawal 2003, Fu 2005, Amornwatcharapong 2017, Paiardini 2015, Giardina 2018]; nucleus (SHMT1 localizes to the nucleus in response to UV treatment) [Fox 2009b]; cytoplasm (SHMT1 encodes the cytoplasmic/nuclear isozyme SHMT1, SHMT2 encodes the mitochondrial isozyme SHMT2 and the cytoplasmic/nuclear isozyme SHMT2alpha through alternative promoter uses) [Anderson 2012]; mitochondrion (SHMT2 encodes the mitochondrial isozyme SHMT2 and the cytoplasmic/nuclear isozyme SHMT2alpha through alternative promoter uses) [Anderson 2012]; nucleus (SHMT1 encodes the cytoplasmic/nuclear isozyme SHMT1, SHMT2 encodes the mitochondrial isozyme SHMT2 and the cytoplasmic/nuclear isozyme SHMT2alpha through alternative promoter uses. SHMT1, SHMT2alpha, thymidylate synthase, and dihydrofolate reductase are present in nuclei during S and G2/M phases) [Anderson 2012]; cytosol (cytosolic isoform) [Pinthong 2014]; mitochondrion (mitochondrial isozyme SHMT2) [di Salvo 2013]; mitochondrion (mitochondrial isoform SHMT2) [Yin 2015]; cytosol (isoform SHMT1) [Tramonti 2018, Paiardini 2016, Giardina 2015]; mitochondrion (isoform SHMT2) [Tramonti 2018, Paiardini 2016, Giardina 2015]; nucleus [Giardina 2018]
Source tissue in Homo sapiens: placenta (low activity, activity is similar 8 weeks post conception and at term) [Lewis 2005]; MCF-7 cell [Perry 2005, Fox 2009a, Fox 2009b]; MCF-7/2a cell [Perry 2005]; HeLa cell [Choi 2008, Fox 2009b]; Hs 925.T cell [Fox 2009b]; SH-SY5Y cell [Fox 2009b]; SHMT2alpha co-localizes with lamin B1 in SH-SY5Y cells. Recombinant dominant negative SHMT1, DN2-SHMT1, localizes with lamin B1 and enhances SHMT1 activity for de novo thymidylate biosynthesis [Anderson 2012]; 0308 cell (expresses low levels of SHMT2) [Kim 2015]; brain (in healthy brains, SHMT2 expression is not detected in most cells but is at low levels in astrocytes and vessels) [Kim 2015]; BT-145 cell (expresses low levels of SHMT2) [Kim 2015]; glioblastoma cell (in human glioblastoma multiforme, mitochondrial serine hydroxymethyltransferase (SHMT2) and glycine decarboxylase are highly expressed in the pseudopalisading cells that surround necrotic foci) [Kim 2015]; glioma cell (expression of SHMT2 in ischemic tumor zones) [Kim 2015]; LN-229 cell [Kim 2015]; pseudopalisading cell [Kim 2015]; U-251 cell [Kim 2015]; breast cancer cell (expression patterns of SHMT2 in 76 breast cancer patients after modified radical mastectomy, immunohistochemic analysis, SHMT2 is highly expressed in breast cancer cells, and the expression level of SHMT2 is positively correlated with breast cancer grade) [Yin 2015]; A-549 cell [Giardina 2018]; lung cancer cell [Giardina 2018]; NCI-H1299 cell [Giardina 2018]
Post-translational modification in Homo sapiens: side-chain modification (in addition to the lysine residue involved in Schiff base formation with the PLP, other residues like arginine, histidine, cysteine and tryptophan essential for catalysis, review) [Appaji Rao 2000]; enzyme is a mRNA binding protein [Liu 2000]
Variants in Homo sapiens: L474F (shows normal values for kcat and Km for serine, shows lowered affinity (increased dissociation constant) for only the pentaglutamate form of the folate ligand, decreased rates of pyridoxal phosphate addition to the mutant apo enzymes to form the active holo enzymes, thermal stability of SHMT or the rate at which it converts 5,10-methenyl tetrahydropteroyl pentaglutamate to 5-formyl tetrahydropteroyl pentaglutamate not affected) [Fu 2005]; S394N (shows normal values for kcat and Km for serine, has increased dissociation constant values for both glycine and tetrahydrofolate and its pentaglutamate form compared to wild-type enzyme, decreased rates of pyridoxal phosphate addition to the mutant apo enzymes to form the active holo enzymes, thermal stability of SHMT or the rate at which it converts 5,10-methenyl tetrahydropteroyl pentaglutamate to 5-formyl tetrahydropteroyl pentaglutamate not affected) [Fu 2005]; mutation of the consensus metal regulatory element sequence decreases the promoter activity of the -219 to -1 fragment by 60% in the absence of L-mimosine and attenuates L-mimosine inhibition by nearly 40%, mutation of the NF1 consensus sequence in the SHMT1 promoter -219 to -1 partially attenuates L-mimosine inhibition by ca. 20% without influencing SHMT1 promoter activity [Perry 2005]; A206C (the mutation yields an enzyme that forms a 3-bromopyruvate-enzyme complex and is completely inactivated) [Paiardini 2016]; H135N/R137A (dimeric catalytically active mutant) [Giardina 2018]; H135N/R137A/E168N (tetrameric active mutant with a modified, less stable, tetrameric interface) [Giardina 2018]; K257Q/Y82A/Y83F (tetrameric inactive mutant) [Giardina 2018]
Subunits in Homo sapiens: dimer [Appaji Rao 2000]; homotetramer (actually a dimer of dimers) [Appaji Rao 2000]; homotetramer (review) [Ogawa 2000]; homotetramer (4 * 52020, cytosolic isoform, sequence calculation, 4 * 53000, recombinant cytosolic isoform, SDS-PAGE) [Pinthong 2014]; dimer or tetramer (isoform SHMT2, X-ray crystallography) [Giardina 2015]; tetramer (isoform SHMT1, X-ray crystallography) [Giardina 2015]; tetramer [Giardina 2018, Scaletti 2019]
Molecular weight in Homo sapiens: review [Ogawa 2000]; 52020 Da (4 * 52020, cytosolic isoform, sequence calculation, 4 * 53000, recombinant cytosolic isoform, SDS-PAGE) [Pinthong 2014]; 53000 Da (4 * 52020, cytosolic isoform, sequence calculation, 4 * 53000, recombinant cytosolic isoform, SDS-PAGE) [Pinthong 2014]; 195000 Da (cytosolic isoform, gel filtration) [Pinthong 2014]
pH optimum in Homo sapiens: 7.8 (recombinant enzyme) [Pinthong 2014]; 6.6 [Amornwatcharapong 2017]; 8 [Tramonti 2018]; 8.5 [Tramonti 2018]
pH range in Homo sapiens: 6.6-8.4 (the catalytic efficiency of the enzyme for tetrahydrofolate is about 29fold greater at pH 6.6 than at pH 8.3) [Amornwatcharapong 2017]
Temperature optimum in Homo sapiens: 25 °C (assay at) [Pinthong 2014]
Temperature range in Homo sapiens: unlike Plasmodium enzymes in which the activity is almost abolished at lower temperatures, the activity of hcSHMT still remains active below the temperature breakpoint [Pinthong 2014]; 3-43 °C (activity range) [Pinthong 2014]
Crystal structure in Homo sapiens: holo- and apo-isoform SHMT2, hanging drop vapor diffusion method, using 0.1 M Bis/Tris propane pH 7.5, 5% (v/v) glycerol, 12-16% (w/v) poly(ethylene glycol) 3350, 0.2 M potassium fluoride [Giardina 2015]; mutant H135N/R137A/E168N, hanging drop vapor diffusion method, using 0.1 M sodium cacodylate pH 6.5, 1.0 M sodium citrate [Giardina 2018]; sitting drop vapor diffusion method, using 0.1 M Bis-Tris pH 6.5, 28% (w/v) PEGMME 2000 (in complex with lometrexol and methotrexate), 0.2 M LiCl2, 0.1 M MES pH 6.0, 20% (w/v) PEG6000 (in complex with pemetrexed), and 0.2 M NaCl, 0.1 M MES pH 6.0, 20% (w/v) PEG6000 (in complex with raltitrexed) [Scaletti 2019]
Cloning in Homo sapiens: expression in Escherichia coli [Kruschwitz 1995, Liu 2000]; mutations introduced into the cDNA for human cytosolic SHMT and expressed from an Escherichia coli expression system [Fu 2005]; into the pGL3 vector and transfected into MCF-7 cells [Perry 2005]; expression of a dominant negative, tetracycline-inducible SHMT1 protein, DN2-SHMT1, in HeLa and SH-SY5Y cells, expression of RFP-tagged SHMT2alpha and of YFP- or FLAG-tagged SHMT1 [Anderson 2012]; recombinant soluble enzyme overexpression in Escherichia coli strain BL21(DE3) [Pinthong 2014]; gene SHMT2, expression analysis [Kim 2015]; expression pattern of SHMT2 in 76 breast cancer patients after modified radical mastectomy, expression analysis [Yin 2015]; expressed in Escherichia coli BL21(DE3) cells [Amornwatcharapong 2017, Giardina 2015, Giardina 2018]; expressed in Escherichia coli [Tramonti 2018]; expressed in Escherichia coli BL21(DE3)-TIR cells [Scaletti 2019]

References:
[Kruschwitz 1995] Kruschwitz, H.; Ren, S.; Di Salvo, M.; Schifch, V. Expression, purification, and characterization of human cytosolic serine hydroxymethyltransferase (1995), Protein Expr. Purif., 6, 411-416.
[Appaji Rao 2000] Appaji Rao, N.; Talwar, R.; Savithri, H.S. Molecular organization, catalytic mechanism and function of serine hydroxymethyltransferase - a potential target for cancer chemotherapy (2000), Int. J. Biochem. Cell Biol., 32, 405-416.
[Ogawa 2000] Ogawa, H.; Gomi, T.; Fujioka, M. Serine hydroxymethyltransferase and threonine aldolase: are they identical? (2000), Int. J. Biochem. Cell Biol., 32, 289-301.
[Chave 1997] Chave, K.J.; Snell, K.; Sanders, P.G. Isolation and characterization of human genomic sequences encoding cytosolic serine hydroxymethyltransferase (1997), Biochem. Soc. Trans., 25, 53S.
[Liu 2000] Liu, X.; Reig, B.; Nasrallah, I.M.; Stover, P.J. Human cytoplasmic serine hydroxymethyltransferase is an mRNA binding protein (2000), Biochemistry, 39, 11523-11531.
[Lewis 2005] Lewis, R.M.; Godfrey, K.M.; Jackson, A.A.; Cameron, I.T.; Hanson, M.A. Low serine hydroxymethyltransferase activity in the human placenta has important implications for fetal glycine supply (2005), J. Clin. Endocrinol. Metab., 90, 1594-1598.
[Agrawal 2003] Agrawal, S.; Kumar, A.; Srivastava, V.; Mishra, B.N. Cloning, expression, activity and folding studies of serine hydroxymethyltransferase: a target enzyme for cancer chemotherapy (2003), J. Mol. Microbiol. Biotechnol., 6, 67-75.
[Fu 2005] Fu, T.F.; Hunt, S.; Schirch, V.; Safo, M.K.; Chen, B.H. Properties of human and rabbit cytosolic serine hydroxymethyltransferase are changed by single nucleotide polymorphic mutations (2005), Arch. Biochem. Biophys., 442, 92-101.
[Perry 2005] Perry, C.; Sastry, R.; Nasrallah, I.M.; Stover, P.J. Mimosine attenuates serine hydroxymethyltransferase transcription by chelating zinc: implications for inhibition of DNA replication (2005), J. Biol. Chem., 280, 396-400.
[Franca 2006] Franca, T.C.; Wilter, A.; Ramalho, T.C.; Pascutti, P.G.; Figueroa-Villar, J.D. Molecular dynamics of the interaction of Plasmodium falciparum and human serine hydroxymethyltransferase with 5-formyl-6-hydrofolic acid analogues: design of new potential antimalarials (2006), J. Braz. Chem. Soc., 17, 1383-1392.
[Choi 2008] Choi, M. Human serine hydroxymethyltransferase 2 (SHMT2) interacts with hnRNP D (2008), Genes Genomics, 30, 541-548.
[Siglioccolo 2010] Siglioccolo, A.; Bossa, F.; Pascarella, S. Structural adaptation of serine hydroxymethyltransferase to low temperatures (2010), Int. J. Biol. Macromol., 46, 37-46.
[Fox 2009a] Fox, J.T.; Stover, P.J. Mechanism of the internal ribosome entry site-mediated translation of serine hydroxymethyltransferase 1 (2009), J. Biol. Chem., 284, 31085-31096.
[Fox 2009b] Fox, J.T.; Shin, W.K.; Caudill, M.A.; Stover, P.J. A UV-responsive internal ribosome entry site enhances serine hydroxymethyltransferase 1 expression for DNA damage repair (2009), J. Biol. Chem., 284, 31097-31108.
[Anderson 2012] Anderson, D.D.; Woeller, C.F.; Chiang, E.P.; Shane, B.; Stover, P.J. Serine hydroxymethyltransferase anchors de novo thymidylate synthesis pathway to nuclear lamina for DNA synthesis (2012), J. Biol. Chem., 287, 7051-7062.
[Pinthong 2014] Pinthong, C.; Maenpuen, S.; Amornwatcharapong, W.; Yuthavong, Y.; Leartsakulpanich, U.; Chaiyen, P. Distinct biochemical properties of human serine hydroxymethyltransferase compared with the Plasmodium enzyme: implications for selective inhibition (2014), FEBS J., 281, 2570-2583.
[di Salvo 2013] di Salvo, M.L.; Contestabile, R.; Paiardini, A.; Maras, B. Glycine consumption and mitochondrial serine hydroxymethyltransferase in cancer cells: the heme connection (2013), Med. Hypotheses, 80, 633-636.
[Kim 2015] Kim, D.; Fiske, B.P.; Birsoy, K.; Freinkman, E.; Kami, K.; Possemato, R.L.; Chudnovsky, Y.; Pacold, M.E.; Chen, W.W.; Cantor, J.R.; Shelton, L.M.; Gui, D.Y.; Kwon, M.; Ramkissoon, S.H.; Ligon, K.L.; Kang, S.W.; Snuderl, M.; Vander Heiden, M.G.; Sabatini, D.M. SHMT2 drives glioma cell survival in ischaemia but imposes a dependence on glycine clearance (2015), Nature, 520, 363-367.
[Yin 2015] Yin, K. Positive correlation between expression level of mitochondrial serine hydroxymethyltransferase and breast cancer grade (2015), OncoTargets Ther., 8, 1069-1074.
[Amornwatcharapong 2017] Amornwatcharapong, W.; Maenpuen, S.; Chitnumsub, P.; Leartsakulpanich, U.; Chaiyen, P. Human and Plasmodium serine hydroxymethyltransferases differ in rate-limiting steps and pH-dependent substrate inhibition behavior (2017), Arch. Biochem. Biophys., 630, 91-100 .
[Tramonti 2018] Tramonti, A.; Nardella, C.; di Salvo, M.L.; Barile, A.; Cutruzzola, F.; Contestabile, R. Human cytosolic and mitochondrial serine hydroxymethyltransferase isoforms in comparison full kinetic characterization and substrate inhibition properties (2018), Biochemistry, 57, 6984-6996 .
[Paiardini 2016] Paiardini, A.; Tramonti, A.; Schirch, D.; Guiducci, G.; di Salvo, M.L.; Fiascarelli, A.; Giorgi, A.; Maras, B.; Cutruzzola, F.; Contestabile, R. Differential 3-bromopyruvate inhibition of cytosolic and mitochondrial human serine hydroxymethyltransferase isoforms, key enzymes in cancer metabolic reprogramming (2016), Biochim. Biophys. Acta, 1864, 1506-1517 .
[Paiardini 2015] Paiardini, A.; Fiascarelli, A.; Rinaldo, S.; Daidone, F.; Giardina, G.; Koes, D.R.; Parroni, A.; Montini, G.; Marani, M.; Paone, A.; McDermott, L.A.; Contestabile, R.; Cutruzzola, F. Screening and in vitro testing of antifolate inhibitors of human cytosolic serine hydroxymethyltransferase (2015), ChemMedChem, 10, 490-497 .
[Giardina 2015] Giardina, G.; Brunotti, P.; Fiascarelli, A.; Cicalini, A.; Costa, M.G.; Buckle, A.M.; di Salvo, M.L.; Giorgi, A.; Marani, M.; Paone, A.; Rinaldo, S.; Paiardini, A.; Contestabile, R.; Cutruzzola, F. How pyridoxal 5'-phosphate differentially regulates human cytosolic and mitochondrial serine hydroxymethyltransferase oligomeric state (2015), FEBS J., 282, 1225-1241 .
[Giardina 2018] Giardina, G.; Paone, A.; Tramonti, A.; Lucchi, R.; Marani, M.; Magnifico, M.C.; Bouzidi, A.; Pontecorvi, V.; Guiducci, G.; Zamparelli, C.; Rinaldo, S.; Paiardini, A.; Contestabile, R.; Cutruzzola, F. The catalytic activity of serine hydroxymethyltransferase is essential for de novo nuclear dTMP synthesis in lung cancer cells (2018), FEBS J., 285, 3238-3253 .
[Scaletti 2019] Scaletti, E.; Jemth, A.S.; Helleday, T.; Stenmark, P. Structural basis of inhibition of the human serine hydroxymethyltransferase SHMT2 by antifolate drugs (2019), FEBS Lett., 593, 1863-1873 .